A KEGG BRITE hierarchy

[Ribosomal proteins]
Eukaryotes
  Small subunit
    K02981 RP-S2e, RPS2; small subunit ribosomal protein S2e
    K02985 RP-S3e, RPS3; small subunit ribosomal protein S3e
    K02984 RP-S3Ae, RPS3A; small subunit ribosomal protein S3Ae
    K02987 RP-S4e, RPS4; small subunit ribosomal protein S4e
    K02989 RP-S5e, RPS5; small subunit ribosomal protein S5e
    K02991 RP-S6e, RPS6; small subunit ribosomal protein S6e
    K02993 RP-S7e, RPS7; small subunit ribosomal protein S7e
    K02995 RP-S8e, RPS8; small subunit ribosomal protein S8e
    K02997 RP-S9e, RPS9; small subunit ribosomal protein S9e
    K02947 RP-S10e, RPS10; small subunit ribosomal protein S10e
    K02949 RP-S11e, RPS11; small subunit ribosomal protein S11e
    K02951 RP-S12e, RPS12; small subunit ribosomal protein S12e
    K02953 RP-S13e, RPS13; small subunit ribosomal protein S13e
    K02955 RP-S14e, RPS14; small subunit ribosomal protein S14e
    K02958 RP-S15e, RPS15; small subunit ribosomal protein S15e
    K02957 RP-S15Ae, RPS15A; small subunit ribosomal protein S15Ae
    K02960 RP-S16e, RPS16; small subunit ribosomal protein S16e
    K02962 RP-S17e, RPS17; small subunit ribosomal protein S17e
    K02964 RP-S18e, RPS18; small subunit ribosomal protein S18e
    K02966 RP-S19e, RPS19; small subunit ribosomal protein S19e
    K02969 RP-S20e, RPS20; small subunit ribosomal protein S20e
    K02971 RP-S21e, RPS21; small subunit ribosomal protein S21e
    K02973 RP-S23e, RPS23; small subunit ribosomal protein S23e
    K02974 RP-S24e, RPS24; small subunit ribosomal protein S24e
    K02975 RP-S25e, RPS25; small subunit ribosomal protein S25e
    K02976 RP-S26e, RPS26; small subunit ribosomal protein S26e
    K02978 RP-S27e, RPS27; small subunit ribosomal protein S27e
    K02977 RP-S27Ae, RPS27A, UBA80; ubiquitin-small subunit ribosomal protein S27Ae
    K02979 RP-S28e, RPS28; small subunit ribosomal protein S28e
    K02980 RP-S29e, RPS29; small subunit ribosomal protein S29e
    K02983 RP-S30e, RPS30; small subunit ribosomal protein S30e
    K02998 RP-SAe, RPSA; small subunit ribosomal protein SAe
  Large subunit
    K02925 RP-L3e, RPL3; large subunit ribosomal protein L3e
    K02930 RP-L4e, RPL4; large subunit ribosomal protein L4e
    K02932 RP-L5e, RPL5; large subunit ribosomal protein L5e
    K02934 RP-L6e, RPL6; large subunit ribosomal protein L6e
    K02937 RP-L7e, RPL7; large subunit ribosomal protein L7e
    K02936 RP-L7Ae, RPL7A; large subunit ribosomal protein L7Ae
    K02938 RP-L8e, RPL8; large subunit ribosomal protein L8e
    K02940 RP-L9e, RPL9; large subunit ribosomal protein L9e
    K02866 RP-L10e, RPL10; large subunit ribosomal protein L10e
    K02865 RP-L10Ae, RPL10A; large subunit ribosomal protein L10Ae
    K02868 RP-L11e, RPL11; large subunit ribosomal protein L11e
    K02870 RP-L12e, RPL12; large subunit ribosomal protein L12e
    K02873 RP-L13e, RPL13; large subunit ribosomal protein L13e
    K02872 RP-L13Ae, RPL13A; large subunit ribosomal protein L13Ae
    K02875 RP-L14e, RPL14; large subunit ribosomal protein L14e
    K02877 RP-L15e, RPL15; large subunit ribosomal protein L15e
    K02880 RP-L17e, RPL17; large subunit ribosomal protein L17e
    K02883 RP-L18e, RPL18; large subunit ribosomal protein L18e
    K02882 RP-L18Ae, RPL18A, rplX; large subunit ribosomal protein L18Ae
    K02885 RP-L19e, RPL19; large subunit ribosomal protein L19e
    K02889 RP-L21e, RPL21; large subunit ribosomal protein L21e
    K02891 RP-L22e, RPL22; large subunit ribosomal protein L22e
    K02894 RP-L23e, RPL23; large subunit ribosomal protein L23e
    K02893 RP-L23Ae, RPL23A; large subunit ribosomal protein L23Ae
    K02896 RP-L24e, RPL24; large subunit ribosomal protein L24e
    K02898 RP-L26e, RPL26; large subunit ribosomal protein L26e
    K02901 RP-L27e, RPL27; large subunit ribosomal protein L27e
    K02900 RP-L27Ae, RPL27A; large subunit ribosomal protein L27Ae
    K02903 RP-L28e, RPL28; large subunit ribosomal protein L28e
    K02905 RP-L29e, RPL29; large subunit ribosomal protein L29e
    K02908 RP-L30e, RPL30; large subunit ribosomal protein L30e
    K02910 RP-L31e, RPL31; large subunit ribosomal protein L31e
    K02912 RP-L32e, RPL32; large subunit ribosomal protein L32e
    K02915 RP-L34e, RPL34; large subunit ribosomal protein L34e
    K02918 RP-L35e, RPL35; large subunit ribosomal protein L35e
    K02917 RP-L35Ae, RPL35A; large subunit ribosomal protein L35Ae
    K02920 RP-L36e, RPL36; large subunit ribosomal protein L36e
    K02922 RP-L37e, RPL37; large subunit ribosomal protein L37e
    K02921 RP-L37Ae, RPL37A; large subunit ribosomal protein L37Ae
    K02923 RP-L38e, RPL38; large subunit ribosomal protein L38e
    K02924 RP-L39e, RPL39; large subunit ribosomal protein L39e
    K02927 RP-L40e, RPL40, UBA52; ubiquitin-large subunit ribosomal protein L40e
    K02928 RP-L41e, RPL41; large subunit ribosomal protein L41e
    K02929 RP-L44e, RPL44; large subunit ribosomal protein L44e
    K02941 RP-LP0, RPLP0; large subunit ribosomal protein LP0
    K02942 RP-LP1, RPLP1; large subunit ribosomal protein LP1
    K02943 RP-LP2, RPLP2; large subunit ribosomal protein LP2
Mitochondria/ Chloroplast
  Small subunit
    K02945 RP-S1, rpsA; small subunit ribosomal protein S1
    K02967 RP-S2, MRPS2, rpsB; small subunit ribosomal protein S2
    K02982 RP-S3, rpsC; small subunit ribosomal protein S3
    K02986 RP-S4, NAM9, rpsD; small subunit ribosomal protein S4
    K02988 RP-S5, MRPS5, rpsE; small subunit ribosomal protein S5
    K02990 RP-S6, MRPS6, rpsF; small subunit ribosomal protein S6
    K02992 RP-S7, MRPS7, rpsG; small subunit ribosomal protein S7
    K02994 RP-S8, MRPS8, rpsH; small subunit ribosomal protein S8
    K02996 RP-S9, MRPS9, rpsI; small subunit ribosomal protein S9
    K02946 RP-S10, MRPS10, rpsJ; small subunit ribosomal protein S10
    K02948 RP-S11, MRPS11, rpsK; small subunit ribosomal protein S11
    K02950 RP-S12, MRPS12, rpsL; small subunit ribosomal protein S12
    K02952 RP-S13, rpsM; small subunit ribosomal protein S13
    K02954 RP-S14, MRPS14, rpsN; small subunit ribosomal protein S14
    K02956 RP-S15, MRPS15, rpsO; small subunit ribosomal protein S15
    K02959 RP-S16, MRPS16, rpsP; small subunit ribosomal protein S16
    K02961 RP-S17, MRPS17, rpsQ; small subunit ribosomal protein S17
    K02963 RP-S18, MRPS18, rpsR; small subunit ribosomal protein S18
    K02965 RP-S19, RSM19, rpsS; small subunit ribosomal protein S19
    K02968 RP-S20, rpsT; small subunit ribosomal protein S20
    K02970 RP-S21, MRPS21, rpsU; small subunit ribosomal protein S21
    K16174 MRPS18B, MRPS18-2; small subunit ribosomal protein S18b, mitochondrial
    K17401 MRPS22; small subunit ribosomal protein S22
    K17402 MRPS23; small subunit ribosomal protein S23
    K17403 MRPS24; small subunit ribosomal protein S24
    K17404 MRPS25; small subunit ribosomal protein S25
    K17405 MRPS26; small subunit ribosomal protein S26
    K17406 MRPS27; small subunit ribosomal protein S27
    K17407 MRPS28; small subunit ribosomal protein S28
    K17408 DAP3, MRPS29; small subunit ribosomal protein S29
    K17409 MRPS30; small subunit ribosomal protein S30
    K17410 MRPS31; small subunit ribosomal protein S31
    K17411 MRPS33; small subunit ribosomal protein S33
    K17412 MRPS34; small subunit ribosomal protein S34
    K17413 MRPS35; small subunit ribosomal protein S35
    K17414 MRPS36, KGD4; small subunit ribosomal protein S36
    K27290 MRPS37, CHCHD1, MRP10; small subunit ribosomal protein S37
    K16830 AURKAIP1, MRPS38; aurora kinase A-interacting protein (small subunit ribosomal protein S38)
    K17659 PTCD3, MRPS39; pentatricopeptide repeat domain-containing protein 3 (small subunit ribosomal protein S39)
    K17415 MRP21; small subunit ribosomal protein MRP21
    K17417 YMR31; small subunit ribosomal protein YMR-31
    K28431 PSRP2; 30S ribosomal protein 2
    K19032 PSRP3; 30S ribosomal protein 3
    K19033 PSRP4, RPS31, rpsU; 30S ribosomal protein S31/Thx
    K27351 GCD1; small ribosomal subunit protein mS75
  Large subunit
    K02863 RP-L1, MRPL1, rplA; large subunit ribosomal protein L1
    K02886 RP-L2, MRPL2, RML2, rplB; large subunit ribosomal protein L2
    K02906 RP-L3, MRPL3, rplC; large subunit ribosomal protein L3
    K02926 RP-L4, MRPL4, rplD; large subunit ribosomal protein L4
    K02931 RP-L5, MRPL5, rplE; large subunit ribosomal protein L5
    K02933 RP-L6, MRPL6, rplF; large subunit ribosomal protein L6
    K02939 RP-L9, MRPL9, rplI; large subunit ribosomal protein L9
    K02864 RP-L10, MRPL10, rplJ; large subunit ribosomal protein L10
    K02867 RP-L11, MRPL11, rplK; large subunit ribosomal protein L11
    K02935 RP-L7, MRPL12, rplL; large subunit ribosomal protein L7/L12
    K02871 RP-L13, MRPL13, rplM; large subunit ribosomal protein L13
    K02874 RP-L14, MRPL14, rplN; large subunit ribosomal protein L14
    K02876 RP-L15, MRPL15, rplO; large subunit ribosomal protein L15
    K02878 RP-L16, MRPL16, rplP; large subunit ribosomal protein L16
    K02879 RP-L17, MRPL17, rplQ; large subunit ribosomal protein L17
    K02881 RP-L18, MRPL18, rplR; large subunit ribosomal protein L18
    K02884 RP-L19, MRPL19, rplS; large subunit ribosomal protein L19
    K02887 RP-L20, MRPL20, rplT; large subunit ribosomal protein L20
    K02888 RP-L21, MRPL21, rplU; large subunit ribosomal protein L21
    K02890 RP-L22, MRPL22, rplV; large subunit ribosomal protein L22
    K02892 RP-L23, MRPL23, rplW; large subunit ribosomal protein L23
    K02895 RP-L24, MRPL24, rplX; large subunit ribosomal protein L24
    K02899 RP-L27, MRPL27, rpmA; large subunit ribosomal protein L27
    K02902 RP-L28, MRPL28, rpmB; large subunit ribosomal protein L28
    K02904 RP-L29, rpmC; large subunit ribosomal protein L29
    K02907 RP-L30, MRPL30, rpmD; large subunit ribosomal protein L30
    K02909 RP-L31, rpmE; large subunit ribosomal protein L31
    K02911 RP-L32, MRPL32, rpmF; large subunit ribosomal protein L32
    K02913 RP-L33, MRPL33, rpmG; large subunit ribosomal protein L33
    K02914 RP-L34, MRPL34, rpmH; large subunit ribosomal protein L34
    K02916 RP-L35, MRPL35, rpmI; large subunit ribosomal protein L35
    K02919 RP-L36, MRPL36, rpmJ; large subunit ribosomal protein L36
    K17418 MRPL37; large subunit ribosomal protein L37
    K17419 MRPL38; large subunit ribosomal protein L38
    K17420 MRPL39; large subunit ribosomal protein L39
    K17421 MRPL40; large subunit ribosomal protein L40
    K17422 MRPL41; large subunit ribosomal protein L41
    K17423 MRPL42; large subunit ribosomal protein L42
    K17424 MRPL43; large subunit ribosomal protein L43
    K17425 MRPL44; large subunit ribosomal protein L44 [EC:3.1.26.-]
    K17426 MRPL45; large subunit ribosomal protein L45
    K17427 MRPL46; large subunit ribosomal protein L46
    K17428 MRPL47, NCM1; large subunit ribosomal protein L47
    K17429 MRPL48; large subunit ribosomal protein L48
    K17430 MRPL49, NOF1; large subunit ribosomal protein L49
    K17431 MRPL50; large subunit ribosomal protein L50
    K17432 MRPL51; large subunit ribosomal protein L51
    K17433 MRPL52; large subunit ribosomal protein L52
    K17434 MRPL53; large subunit ribosomal protein L53
    K17435 MRPL54; large subunit ribosomal protein L54
    K17436 MRPL55; large subunit ribosomal protein L55
    K29076 MRPL57; large subunit ribosomal protein L57
    K15033 MRPL58, ICT1; peptidyl-tRNA hydrolase ICT1 (large subunit ribosomal protein L58) [EC:3.1.1.29]
    K29077 GADD45GIP1, MRPL59; large subunit ribosomal protein L59
    K17437 MRPL15; large subunit ribosomal protein L15
    K17438 MRPL25; large subunit ribosomal protein L25
    K17439 MRPL35; large subunit ribosomal protein L35
    K17440 MRP49; large subunit ribosomal protein MRP49
    K19034 PSRP5; 50S ribosomal protein 5
    K19035 PSRP6; 50S ribosomal protein 6
Bacteria
  Small subunit
    K02945 RP-S1, rpsA; small subunit ribosomal protein S1
    K02967 RP-S2, MRPS2, rpsB; small subunit ribosomal protein S2
    K02982 RP-S3, rpsC; small subunit ribosomal protein S3
    K02986 RP-S4, NAM9, rpsD; small subunit ribosomal protein S4
    K02988 RP-S5, MRPS5, rpsE; small subunit ribosomal protein S5
    K02990 RP-S6, MRPS6, rpsF; small subunit ribosomal protein S6
    K02992 RP-S7, MRPS7, rpsG; small subunit ribosomal protein S7
    K02994 RP-S8, MRPS8, rpsH; small subunit ribosomal protein S8
    K02996 RP-S9, MRPS9, rpsI; small subunit ribosomal protein S9
    K02946 RP-S10, MRPS10, rpsJ; small subunit ribosomal protein S10
    K02948 RP-S11, MRPS11, rpsK; small subunit ribosomal protein S11
    K02950 RP-S12, MRPS12, rpsL; small subunit ribosomal protein S12
    K02952 RP-S13, rpsM; small subunit ribosomal protein S13
    K02954 RP-S14, MRPS14, rpsN; small subunit ribosomal protein S14
    K02956 RP-S15, MRPS15, rpsO; small subunit ribosomal protein S15
    K02959 RP-S16, MRPS16, rpsP; small subunit ribosomal protein S16
    K02961 RP-S17, MRPS17, rpsQ; small subunit ribosomal protein S17
    K02963 RP-S18, MRPS18, rpsR; small subunit ribosomal protein S18
    K02965 RP-S19, RSM19, rpsS; small subunit ribosomal protein S19
    K02968 RP-S20, rpsT; small subunit ribosomal protein S20
    K02970 RP-S21, MRPS21, rpsU; small subunit ribosomal protein S21
    K19032 PSRP3; 30S ribosomal protein 3
    K19033 PSRP4, RPS31, rpsU; 30S ribosomal protein S31/Thx
  Large subunit
    K02863 RP-L1, MRPL1, rplA; large subunit ribosomal protein L1
    K02886 RP-L2, MRPL2, RML2, rplB; large subunit ribosomal protein L2
    K02906 RP-L3, MRPL3, rplC; large subunit ribosomal protein L3
    K02926 RP-L4, MRPL4, rplD; large subunit ribosomal protein L4
    K02931 RP-L5, MRPL5, rplE; large subunit ribosomal protein L5
    K02933 RP-L6, MRPL6, rplF; large subunit ribosomal protein L6
    K02935 RP-L7, MRPL12, rplL; large subunit ribosomal protein L7/L12
    K02939 RP-L9, MRPL9, rplI; large subunit ribosomal protein L9
    K02864 RP-L10, MRPL10, rplJ; large subunit ribosomal protein L10
    K02867 RP-L11, MRPL11, rplK; large subunit ribosomal protein L11
    K02871 RP-L13, MRPL13, rplM; large subunit ribosomal protein L13
    K02874 RP-L14, MRPL14, rplN; large subunit ribosomal protein L14
    K02876 RP-L15, MRPL15, rplO; large subunit ribosomal protein L15
    K02878 RP-L16, MRPL16, rplP; large subunit ribosomal protein L16
    K02879 RP-L17, MRPL17, rplQ; large subunit ribosomal protein L17
    K02881 RP-L18, MRPL18, rplR; large subunit ribosomal protein L18
    K02884 RP-L19, MRPL19, rplS; large subunit ribosomal protein L19
    K02887 RP-L20, MRPL20, rplT; large subunit ribosomal protein L20
    K02888 RP-L21, MRPL21, rplU; large subunit ribosomal protein L21
    K02890 RP-L22, MRPL22, rplV; large subunit ribosomal protein L22
    K02892 RP-L23, MRPL23, rplW; large subunit ribosomal protein L23
    K02895 RP-L24, MRPL24, rplX; large subunit ribosomal protein L24
    K02897 RP-L25, rplY; large subunit ribosomal protein L25
    K02899 RP-L27, MRPL27, rpmA; large subunit ribosomal protein L27
    K02902 RP-L28, MRPL28, rpmB; large subunit ribosomal protein L28
    K02904 RP-L29, rpmC; large subunit ribosomal protein L29
    K02907 RP-L30, MRPL30, rpmD; large subunit ribosomal protein L30
    K02909 RP-L31, rpmE; large subunit ribosomal protein L31
    K02911 RP-L32, MRPL32, rpmF; large subunit ribosomal protein L32
    K02913 RP-L33, MRPL33, rpmG; large subunit ribosomal protein L33
    K02914 RP-L34, MRPL34, rpmH; large subunit ribosomal protein L34
    K02916 RP-L35, MRPL35, rpmI; large subunit ribosomal protein L35
    K02919 RP-L36, MRPL36, rpmJ; large subunit ribosomal protein L36
    K07590 RP-L7A, rplGB; large subunit ribosomal protein L7A
Archaea
  Small subunit
    K02967 RP-S2, MRPS2, rpsB; small subunit ribosomal protein S2
    K02982 RP-S3, rpsC; small subunit ribosomal protein S3
    K02986 RP-S4, NAM9, rpsD; small subunit ribosomal protein S4
    K02988 RP-S5, MRPS5, rpsE; small subunit ribosomal protein S5
    K02992 RP-S7, MRPS7, rpsG; small subunit ribosomal protein S7
    K02994 RP-S8, MRPS8, rpsH; small subunit ribosomal protein S8
    K02996 RP-S9, MRPS9, rpsI; small subunit ribosomal protein S9
    K02946 RP-S10, MRPS10, rpsJ; small subunit ribosomal protein S10
    K02948 RP-S11, MRPS11, rpsK; small subunit ribosomal protein S11
    K02950 RP-S12, MRPS12, rpsL; small subunit ribosomal protein S12
    K02952 RP-S13, rpsM; small subunit ribosomal protein S13
    K02954 RP-S14, MRPS14, rpsN; small subunit ribosomal protein S14
    K02956 RP-S15, MRPS15, rpsO; small subunit ribosomal protein S15
    K02961 RP-S17, MRPS17, rpsQ; small subunit ribosomal protein S17
    K02965 RP-S19, RSM19, rpsS; small subunit ribosomal protein S19
    K07580 RP-S21a, rps21a; small subunit ribosomal protein aS21
    K02984 RP-S3Ae, RPS3A; small subunit ribosomal protein S3Ae
    K02987 RP-S4e, RPS4; small subunit ribosomal protein S4e
    K02991 RP-S6e, RPS6; small subunit ribosomal protein S6e
    K02995 RP-S8e, RPS8; small subunit ribosomal protein S8e
    K02962 RP-S17e, RPS17; small subunit ribosomal protein S17e
    K02966 RP-S19e, RPS19; small subunit ribosomal protein S19e
    K02974 RP-S24e, RPS24; small subunit ribosomal protein S24e
    K02975 RP-S25e, RPS25; small subunit ribosomal protein S25e
    K02976 RP-S26e, RPS26; small subunit ribosomal protein S26e
    K02978 RP-S27e, RPS27; small subunit ribosomal protein S27e
    K02977 RP-S27Ae, RPS27A, UBA80; ubiquitin-small subunit ribosomal protein S27Ae
    K02979 RP-S28e, RPS28; small subunit ribosomal protein S28e
    K02983 RP-S30e, RPS30; small subunit ribosomal protein S30e
  Large subunit
    K02863 RP-L1, MRPL1, rplA; large subunit ribosomal protein L1
    K02886 RP-L2, MRPL2, RML2, rplB; large subunit ribosomal protein L2
    K02906 RP-L3, MRPL3, rplC; large subunit ribosomal protein L3
    K02931 RP-L5, MRPL5, rplE; large subunit ribosomal protein L5
    K02933 RP-L6, MRPL6, rplF; large subunit ribosomal protein L6
    K02864 RP-L10, MRPL10, rplJ; large subunit ribosomal protein L10
    K02867 RP-L11, MRPL11, rplK; large subunit ribosomal protein L11
    K02869 RP-L12, rpl12; large subunit ribosomal protein L12
    K02871 RP-L13, MRPL13, rplM; large subunit ribosomal protein L13
    K02874 RP-L14, MRPL14, rplN; large subunit ribosomal protein L14
    K02876 RP-L15, MRPL15, rplO; large subunit ribosomal protein L15
    K02881 RP-L18, MRPL18, rplR; large subunit ribosomal protein L18
    K02890 RP-L22, MRPL22, rplV; large subunit ribosomal protein L22
    K02892 RP-L23, MRPL23, rplW; large subunit ribosomal protein L23
    K02895 RP-L24, MRPL24, rplX; large subunit ribosomal protein L24
    K02904 RP-L29, rpmC; large subunit ribosomal protein L29
    K02907 RP-L30, MRPL30, rpmD; large subunit ribosomal protein L30
    K02930 RP-L4e, RPL4; large subunit ribosomal protein L4e
    K02936 RP-L7Ae, RPL7A; large subunit ribosomal protein L7Ae
    K02866 RP-L10e, RPL10; large subunit ribosomal protein L10e
    K02873 RP-L13e, RPL13; large subunit ribosomal protein L13e
    K02875 RP-L14e, RPL14; large subunit ribosomal protein L14e
    K02877 RP-L15e, RPL15; large subunit ribosomal protein L15e
    K02883 RP-L18e, RPL18; large subunit ribosomal protein L18e
    K02882 RP-L18Ae, RPL18A, rplX; large subunit ribosomal protein L18Ae
    K02885 RP-L19e, RPL19; large subunit ribosomal protein L19e
    K02889 RP-L21e, RPL21; large subunit ribosomal protein L21e
    K02896 RP-L24e, RPL24; large subunit ribosomal protein L24e
    K02908 RP-L30e, RPL30; large subunit ribosomal protein L30e
    K02910 RP-L31e, RPL31; large subunit ribosomal protein L31e
    K02912 RP-L32e, RPL32; large subunit ribosomal protein L32e
    K02915 RP-L34e, RPL34; large subunit ribosomal protein L34e
    K02917 RP-L35Ae, RPL35A; large subunit ribosomal protein L35Ae
    K02922 RP-L37e, RPL37; large subunit ribosomal protein L37e
    K02921 RP-L37Ae, RPL37A; large subunit ribosomal protein L37Ae
    K02924 RP-L39e, RPL39; large subunit ribosomal protein L39e
    K02927 RP-L40e, RPL40, UBA52; ubiquitin-large subunit ribosomal protein L40e
    K02928 RP-L41e, RPL41; large subunit ribosomal protein L41e
    K02929 RP-L44e, RPL44; large subunit ribosomal protein L44e
    K29200 RP-L48a, rpl48a; large subunit ribosomal protein aL48
    K29201 RP-L49a, rpl49a; large subunit ribosomal protein aL49

[Ribosomal RNAs]
Eukaryotic rRNA
  K01979 SSUrRNA; small subunit 18S ribosomal RNA
  K01982 LSUrRNA; large subunit 28S/25S ribosomal RNA
  K01986 LSU5.8S; large subunit 5.8S ribosomal RNA
  K01981 LSU5S; large subunit 5S ribosomal RNA
Mitochondrial rRNA
  K26191 s-rRNA; mitochondrial 12S ribosomal RNA
  K26192 l-rRNA; mitochondrial 16S ribosomal RNA
  K26193 rrn18, rrnS; mitochondrial 18S/15S ribosomal RNA
  K26194 rrn26, rrnL; mitochondrial 26S/21S ribosomal RNA
  K28346 rrn5; mitochondrial 5S ribosomal RNA
Plastid rRNA
  K26195 rrn16; chloroplast 16S ribosomal RNA
  K26196 rrn23; chloroplast 23S ribosomal RNA
  K01984 rrn4.5; chloroplast 4.5S ribosomal RNA
  K28351 rrn5; chloroplast 5S ribosomal RNA
Prokaryotic rRNA
  K01977 16SrRNA, rrs; 16S ribosomal RNA
  K01980 23SrRNA, rrl; 23S ribosomal RNA
  K01985 5SrRNA, rrf; 5S ribosomal RNA

This hierarchy is Ribosome.
KEGG BRITE hierarchy ko03011
